MNXR187130: reaction in the MetaNetX namespace

Reaction: 12-ethyl-8-isobutyl-3-vinylbacteriochlorophyllide d (MNXM1100725) + S-adenosyl-L-homocysteine (MNXM1102167) + H(+) (MNXM1) = 12-ethyl-8-propyl-3-vinylbacteriochlorophyllide d (MNXM1100894) + S-adenosyl-L-methionine (MNXM1363767)
Mass and charge balanced.

The same reaction in each source database:
- ModelSEED rxn46874: S-Adenosyl-L-methionine + 12-ethyl-8-propyl-3-vinylbacteriochlorophyllide d = S-Adenosyl-homocysteine + H+ + 12-ethyl-8-isobutyl-3-vinylbacteriochlorophyllide d
